Organism: Homo sapiens
Source: miRTarBase
Content: experimentally tested microRNA to target interactions; genes are those of the organism named

Repressed targets with strong evidence (4):
- HECW2 (HECT, C2 and WW domain containing E3 ubiquitin protein ligase 2): Luciferase reporter assay, Western blot (site ACUGUGCAUCUAAGUAGGAGCUU); PMID 25156441
- PTP4A1 (protein tyrosine phosphatase 4A1): Luciferase reporter assay, Microarray, Western blot (site UAGUUCUGUGGGAGAAAUAAUUU); PMID 27377268
- S100PBP (S100P binding protein): Luciferase reporter assay, Western blot (site UUUCCUCUUAGCUCAAAUAAUUC); PMID 25156441
- SIAH1 (siah E3 ubiquitin protein ligase 1): Luciferase reporter assay, Microarray, Western blot; PMID 27377268

Weak evidence from HITS-CLIP, PMID 19536157 (5):
FMNL2, NRF1, PDS5A, SLC25A40, SPDL1

Weak evidence from HITS-CLIP, PMID 21572407 (1):
- SNRK (SNF related kinase)

Weak evidence from HITS-CLIP, PMID 23313552 (5):
- CHD9 (chromodomain helicase DNA binding protein 9)
- EVI5 (ecotropic viral integration site 5)
- NLK (nemo like kinase)
- SNX4 (sorting nexin 4)
- WNK1 (WNK lysine deficient protein kinase 1)

Weak evidence from HITS-CLIP, PMID 23824327 (3):
- ASCC1 (activating signal cointegrator 1 complex subunit 1)
- KRT32 (keratin 32)
- FOXK1 (forkhead box K1)

Weak evidence from HITS-CLIP, PMID 27418678 (1):
CTSB

Weak evidence from PAR-CLIP, HITS-CLIP, PMID 21572407 (2):
RNF149, SPRY1

Weak evidence from PAR-CLIP, PMID 20371350 (19):
- ACVR2B (activin A receptor type 2B)
- BACH1 (BTB domain and CNC homolog 1)
- CDC27 (cell division cycle 27)
- CRKL (CRK like proto-oncogene, adaptor protein)
- EIF2S3 (eukaryotic translation initiation factor 2 subunit gamma)
- ERGIC2 (ERGIC and golgi 2)
- ETS2 (ETS proto-oncogene 2, transcription factor)
- GXYLT1 (glucoside xylosyltransferase 1)
- HNRNPA2B1 (heterogeneous nuclear ribonucleoprotein A2/B1)
- HSPE1-MOB4 (HSPE1-MOB4 readthrough)
- LIMCH1 (LIM and calponin homology domains 1)
- LSM3 (LSM3 homolog, U6 small nuclear RNA and mRNA degradation associated)
- MOB4 (MOB family member 4, phocein)
- NRAS (NRAS proto-oncogene, GTPase)
- RRS1 (regulator of ribosome synthesis 1)
- SDCBP (syndecan binding protein)
- SETD5 (SET domain containing 5)
- UTP15 (UTP15 small subunit processome component)
- ZNF117 (zinc finger protein 117)

Weak evidence from PAR-CLIP, PMID 21572407 (26):
APP ATP2A2 BEND4 BOLA3 CMPK1 CRNKL1 DSG2 DSN1 GALNT4 GATA6 HNRNPDL LIPA MB21D2 MDM2 MIX23 MRPL18 PGM3 POC1B-GALNT4 PPP1R15B RRAS2 SLAIN2 SLC35E2B SRSF11 TSPAN13 UBE2D2
UBE3A

Weak evidence from PAR-CLIP, PMID 22012620 (12):
DPYSL2, DCP2, PAK2, PROSER2, PDE5A, LMOD2, UHMK1, GYPA, LRIG3, ARL13B, GRAMD4, TLL2

Weak evidence from PAR-CLIP, PMID 22100165 (6):
HINT1, EPC2, BDP1, EIF4EBP2, NR3C2, HAVCR1

Weak evidence from PAR-CLIP, PMID 22291592 (2):
- NBEAL1 (neurobeachin like 1)
- SLC71A1 (solute carrier family 71 member 1)

Weak evidence from PAR-CLIP, PMID 23446348 (11):
GPR158, LMLN, MTRNR2L9, NPR1, RAN, SCD, SLC24A4, STRIP2, YWHAZ, ZNF121, ZNF566

Weak evidence from PAR-CLIP, PMID 23592263 (13):
ADORA2B, BTBD3, EOGT, LYSMD3, NAPG, NUP155, PURB, SHOC2, SLC4A2, SNRNP27, YRDC, ZNF449, ZNF460

Weak evidence from PAR-CLIP, PMID 23708386 (1):
- FXR1 (FMR1 autosomal homolog 1)

Weak evidence from PAR-CLIP, PMID 24398324 (7):
- AGO2 (argonaute RISC catalytic component 2)
- AVPR1A (arginine vasopressin receptor 1A)
- BCL11B (BCL11 transcription factor B)
- BLTP1 (bridge-like lipid transfer protein family member 1)
- CCND1 (cyclin D1)
- DNAJB6 (DnaJ heat shock protein family (Hsp40) member B6)
- ZMAT3 (zinc finger matrin-type 3)

Weak evidence from PAR-CLIP, PMID 26701625 (1):
GATM

Weak evidence from PAR-CLIP, PMID 27292025 (3):
- MACC1 (MET transcriptional regulator MACC1)
- SMAD2 (SMAD family member 2)
- TPR (translocated promoter region, nuclear basket protein)

microRNA: hsa-miR-944
